Caption: An improved working model explaining possible mechanisms of Cssgr‐mediated multiple disease resistance (MDR) in cucumber. The responses upon pathogen infection in the susceptible and resistant plants are depicted to the left and right of the vertical dashed line, respectively. CsSGR is necessary for disease symptom development. Mutations in this gene will disrupt interactions of CsSGR with its partners such as LHCB1s and other CCEs which will inhibit normal functions of the chlorophyll degradation pathway genes and delay senescence thus providing passive defence. At the same time, the disruption generates ROS which act as retrograde signalling molecules to trigger SA/JA defence pathways against pathogen invasion, which provides active defence. Note that strong and light dashed lines represent the degree of interaction disruptions caused by strong and weak mutant alleles, respectively, which is correlated with disease resistance levels. It is also possible that effectors from different pathogens may interact with CsSGR to modulate differential responses. The two overlapped, red‐filled circles represent possible dimers (self‐interaction) that may be important for its function. The drawing is revised from Y. Wang et al. (2019). [Color figure can be viewed at wileyonlinelibrary.com]
Paper: Photosystem Perturbation by Staygreen Mutations Confers Allele‐Dependent Defences Against Infections of Pathogens With Different Lifestyles and Abiotic Stress Tolerance. Junyi Tan, et al. Plant Cell Environ. 2025 Oct 13;49(1). PMC12675977, F9
Pathway figure: An improved working model explaining possible mechanisms of Cssgr‐mediated multiple disease resistance (MDR) in cucumber
